Candidate Homo sapiens genes, from OCR of the figure and alias matching: IRF6, ANGPT2, VPS51, TLR4, BAMBI, AGTR1, ATM, SLC33A1, PGR-AS1

Caption: Ang II induces Col 1 synthesis in, and secretion from, HSCs through AT1, so does TGF-β1 through TGFR I and II. LPS doesn't induce Col 1 synthesis and secretion in HSCs directly through TLR4, but LPS-TLR4 interaction down-regulates BAMBI expression, which is a TGF-β1 pseudo-receptor. Then the pro-fibrogenic function of TGF-β1 is enhanced. Ang II up-regulates TLR4 expression and enhances the activity of LPS-TLR4 signal pathway in HSCs, resulting in further down-regulation of BAMBI expression and up-regulated pro-fibrogenic function of TGF-β1. ↑ represents upregulation; ↓ represents downregulation; + represents enhancement.
Paper: Angiotensin II Facilitates Fibrogenic Effect of TGF-β1 through Enhancing the Down-Regulation of BAMBI Caused by LPS: A New Pro-Fibrotic Mechanism of Angiotensin II. Yu-Sheng Li, et al. PLoS One. 2013;8(10):e76289. PMC3796560, F6
Pathway figure: Angiotensin II Facilitates Fibrogenic Effect of TGFB1 through Enhancing the Down-Regulation of BAMBI Caused by LPS: A New Pro-Fibrotic Mechanism of Angiotensin II
